Candidate Homo sapiens genes, from OCR of the figure and alias matching: PPARG, RYR2, BDNF, MCU, NRF1, RXRA, PPARA, TFAM, SOD2, NNT, IDH2, TH
Candidate Mus musculus genes, from OCR of the figure and alias matching: Pparg, Ryr2, Bdnf, Mcu, Nrf1, Rxra, Ppara, Tfam, Sod2, Nnt, Idh2, Th

Caption: Model for excitation–transcription coupling responsible for maladaptive metabolic and antioxidant remodeling in HF. Deficits in β-adrenergic signaling and Ca2+ handling are hallmarks of HF that are recapitulated in the guinea pig model. These deficits are expected to diminish the activity of protein kinase A (PKA) and Ca2+ calmodulin-dependent kinases. Pathway analysis suggests an analogy to neuronal signaling, in which PKA and CAMK activity have been shown to govern the phosphorylation state and activation status of the cAMP-responsive element (CRE) binding protein (CREB), a transcriptional coactivator. Since CREB is a documented transcriptional coactivator of PGC1α (itself a coactivator) and other genes (e.g., RYR2, BDNF), impaired CREB activation by CaMK/PKA would impinge on PGC1α-dependent gene programs, among them PPAR/RXR-mediated activation of genes for fatty acid metabolism (e.g., CPT1B, β-oxidation enzymes). PGC1α also participates in NRF 1- and 2-mediated activation of genes responsible for mitochondrial homeostasis (e.g., TFAM) and antioxidant function (e.g., SOD2 and PRDX3). Finally, antioxidant defenses suffer a double blow. Not only are antioxidant proteins downregulated, but also, acute Ca2+/Na2+ dysregulation abrogates mitochondrial TCA-cycle-dependent NADPH production, which is required to sustain the activity of thiol-bearing antioxidant enzymes.
Paper: Integrated Omic Analysis of a Guinea Pig Model of Heart Failure and Sudden Cardiac Death. D. Brian Foster, et al. J Proteome Res. 2016 Sep 2;15(9):3009-3028. PMC5779628, F11
Pathway figure: Excitation–transcription coupling responsible for maladaptive metabolic and antioxidant remodeling in HF
